Organism: Homo sapiens
Source: CollecTRI2
Regulator class: DNA-binding transcription factor
Content: signed links from curated resources and from text mining of abstracts (ExTRI2); counts in brackets are statements of an increase or a decrease

Activated targets (4):
- BCL2 (BCL2 apoptosis regulator): ExTRI2, SIGNOR (5 up, 0 down); PMID 23317270
- NOS2 (nitric oxide synthase 2): ExTRI2; PMID 9769172
- PGK1 (phosphoglycerate kinase 1): ExTRI2; PMID 10357905
- PTH (parathyroid hormone): ExTRI2 (2 up, 0 down); PMID 16263810

Repressed targets (1):
- UNC5C (unc-5 netrin receptor C): ExTRI2 (0 up, 7 down); PMID 18077458, 18184911, 18637153

Targets with no sign in the literature, given a positive sign by the database's default rules (5):
- INS (insulin): ExTRI2; PMID 18184911, 24121513
- PPARG (peroxisome proliferator activated receptor gamma): ExTRI2; PMID 24121513
- RETN (resistin): ExTRI2; PMID 24121513
- PPARGC1A (PPARG coactivator 1 alpha): ExTRI2; PMID 24121513
- ADIPOQ (adiponectin, C1Q and collagen domain containing): ExTRI2; PMID 24121513

Regulator: RHOXF1 (Rhox homeobox family member 1)
